One subsystem of Curated model of A. baumannii AYE (BioModels MODEL2406250007), a genome-scale metabolic model of Acinetobacter baumannii AYE: 1 reaction.

reaction | equation | compartment | EC | gene rule | PMID
Deoxyadenosine transport in via proton symport | Deoxyadenosine [extracellular space] + H+ [extracellular space] => Deoxyadenosine [cytosol] + H+ [cytosol] | several | - | - | -

Subsystem: DA transport